A compound

## Properties
  Formula: C9H18N2O4
  Exact mass: 218.1267
  Mol weight: 218.25

## Reactions
  this compound + NADP+ + H2O <=> L-Lysine + Pyruvate + NADPH + H+ (R00452, EC 1.5.1.16)

## Pathways
  Lysine degradation (map00310)

This compound is D-Lysopine.
KEGG compound C04020
Also called: N2-(D-1-Carboxyethyl)-L-lysine; Lysopine

## Cross-references
  CAS: 34522-31-1
  PubChem: 6726
  ChEBI: 17213
  KNApSAcK: C00001544
  J-GLOBAL: J345.985C
